Lipoprotein lipase (gene LPL, UniProt P11151, BMDBP00236)

Organism: Bos taurus
Type: enzyme
EC: 3.1.1.34, 3.1.1.32
General function: Involved in apolipoprotein binding
Specific function: The primary function of this lipase is the hydrolysis of triglycerides of circulating chylomicrons and very low density lipoproteins (VLDL). Binding to heparin sulfate proteogylcans at the cell surface is vital to the function. The apolipoprotein, APOC2, acts as a coactivator of LPL activity in the presence of lipids on the luminal surface of vascular endothelium.

Associated metabolites
Heparin